Organism: Candida glabrata CBS138
Source: YEASTRACT+
Targets: 1 genes: 0 with DNA binding evidence, 1 with expression evidence, 0 with both
Sign: positive means that the factor raises the gene's expression

Northern blot - wt vs TF mutant (indirect evidence; PMID 19875437). Strain CBS138. Condition: Inositol presence. Genes negatively regulated (1):
INO1

Northern blot - wt vs TF mutant (indirect evidence; PMID 19875437). Strain CBS138. Condition: Control. Genes negatively regulated (1):
INO1

Regulon: OPI1 regulon
Systematic name: CAGL0K03267g
